Organisms with evidence: Salmonella enterica subsp. enterica serovar Typhimurium str. LT2, Acetoanaerobium sticklandii, Escherichia coli str. K-12 substr. MG1655, Thermotoga maritima, Clostridium acetobutylicum ATCC 824, Chlamydomonas reinhardtii, Clostridium kluyveri, Mycoplasmoides pneumoniae M129, Methanosarcina thermophila, Fructilactobacillus sanfranciscensis, Clostridium acetobutylicum, Paracoccus denitrificans, Roseovarius nubinhibens ISM, Streptococcus mutans, Clostridium pasteurianum
Source: MetaCyc

Reaction steps:
1. ATP + acetate <=> ADP + acetyl phosphate (EC 2.7.2.15, 2.7.2.1)
   enzyme: acetate kinase [Salmonella enterica], encoded by eutP (STM2469), eutQ (STM2468)
   enzyme: acetate kinase, gene not recorded
   enzyme: acetate kinase [[Clostridium] sticklandii], encoded by ackA (E3PRH0)
   enzyme: acetate kinase [Escherichia coli], encoded by purT (b1849); located in cytosol
   enzyme: acetate kinase [Thermotoga maritima], encoded by ackA (TM_0274); cofactors: Mn2+; located in cytosol
   enzyme: acetate kinase [Clostridium acetobutylicum], encoded by ackA (CA_C1743); cofactors: Mn2+; inhibited by p-hydroxymercuribenzoate, Hg2+
   enzyme: acetate kinase, gene not recorded (protein Ack); cofactors: Mg2+; inhibited by phenylglyoxal, diethylpyrocarbonate
   enzyme: acetate kinase, gene not recorded; activated by Mg2+ (allosteric)
   enzyme: acetate kinase [Escherichia coli], encoded by ackA (b2296); cofactors: Mg2+; inhibited by p-chloromercuribenzoate; located in cytosol
   enzyme: acetate kinase [Chlamydomonas reinhardtii], encoded by ACK1 (A8J000); located in chloroplast
   enzyme: acetate kinase [Clostridium kluyveri], encoded by ackA (CKL_1391)
   enzyme: acetate kinase [Mycoplasma pneumoniae], encoded by ackA (MPN_533); located in cytosol
   enzyme: acetate kinase [Methanosarcina thermophila], encoded by ack
2. acetyl phosphate + coenzyme A <=> phosphate + acetyl-CoA (EC 2.3.1.8)
   enzyme: phosphotransacetylase [Lactobacillus sanfranciscensis], encoded by pta (Q9F1X6)
   enzyme: phosphotransacetylase [Clostridium acetobutylicum], encoded by pta (CA_C1742); activated by K+, ammonium; inhibited by Na+
   enzyme: phosphate acetyltransferase [Escherichia coli], encoded by pta (b2297); activated by phosphoenolpyruvate, pyruvate; inhibited by NADH (noncompetitive), pyruvate, NADPH (noncompetitive), phosphoenolpyruvate, ATP (noncompetitive), ADP (noncompetitive); located in cytosol
   enzyme: phosphotransacetylase, gene not recorded; cofactors: K+; inhibited by phosphate, Na+, sulfate, arsenate
   enzyme: phosphate acetyltransferase [Mycoplasma pneumoniae], encoded by pta (MPN_428); located in cytosol
   enzyme: phosphotransacetylase, gene not recorded
   enzyme: phosphate acetyltransferase [Paracoccus denitrificans], encoded by pta (P39197)
   enzyme: phosphate acetyltransferase, gene not recorded
   enzyme: phosphate acetyltransferase [Roseovarius nubinhibens], encoded by pta (A3SR26)
   enzyme: phosphate acetyltransferase [Escherichia coli], encoded by eutD (b2458); activated by pyruvate; located in cytosol
   enzyme: phosphate acetyltransferase [Chlamydomonas reinhardtii], encoded by PAT2 (A8IZZ9); located in chloroplast
   enzyme: phosphate acetyltransferase [Thermotoga maritima], encoded by pta (TM_1130); activated by Mg2+, ammonium chloride; inhibited by ammonium sulfate; located in cytosol
   enzyme: phosphate acetyltransferase [Salmonella enterica], encoded by pduL (STM2047)
   enzyme: phosphate acetyltransferase [Clostridium kluyveri], encoded by pta (A5N801)
   enzyme: phosphate acetyltransferase [Methanosarcina thermophila], encoded by pta; located in plasma membrane
3. formate + acetyl-CoA <=> pyruvate + coenzyme A (EC 2.3.1.54)
   enzyme: pyruvate formate lyase, gene not recorded; activated by pyruvate formate lyase activating enzyme
   enzyme: pyruvate formate-lyase [Streptococcus mutans], encoded by pfl (SMU_402); inhibited by glycerone phosphate, D-glyceraldehyde 3-phosphate
   enzyme: pyruvate formate-lyase, gene not recorded (protein activated 2-ketobutyrate formate-lyase / pyruvate formate-lyase 4)
   enzyme: pyruvate formate-lyase [Escherichia coli], encoded by pflB (b0903); inhibited by phosphinate (irreversible), methacrylate (irreversible), oxygen (irreversible); located in cytosol
   enzyme: pyruvate formate-lyase [Clostridium pasteurianum], encoded by pfl (Q46266)
   enzyme: pyruvate formate-lyase [Escherichia coli], encoded by tdcE
   enzyme: pyruvate formate-lyase [Chlamydomonas reinhardtii], encoded by PFL1 (A8HMX2); located in mitochondrion, chloroplast

Genes (14): eutP, ackA, purT, ACK1, eutQ, ack, pta, eutD, PAT2, pduL, pfl, pflB, tdcE, PFL1

This is the pathway pyruvate fermentation to acetate IV

Identifier: PWY-5485
Synonyms: pyruvic acid fermentation to acetic acid IV
Pathway class: Pyruvate Fermentation to Acetate
Part of: superpathway of N-acetylneuraminate degradation; hexitol fermentation to lactate, formate, ethanol and acetate
Sub-pathways: acetate and ATP formation from acetyl-CoA I
Expected taxonomic range: Bacteria
Key reactions: pyruvate formate-lyase
